Matk: innate immunity interactions
Curated in InnateDB. Organism: Mus musculus.

Crebbp physically interacts with Matk (physical interaction). coimmunoprecipitation, erythroleukemia cell line, PMID 16920712